MNXR166906: reaction in the MetaNetX namespace

Reaction: 2 Fe(II)-[cytochrome b5] (MNXM1090125) + C20 sphinganine (MNXM21816) + O2 (MNXM735438) = 2 Fe(III)-[cytochrome b5] (MNXM1090126) + (4R)-hydroxyeicosasphinganine (MNXM97061) + H2O (WATER)
Not balanced or not checked.
Compounds:
- Fe(II)-[cytochrome b5] (MNXM1090125; rheaG:10438)
- C20 sphinganine (MNXM21816; chebi:64887), C20H44NO2, charge 1, SMILES CCCCCCCCCCCCCCCCC[C@@H](O)[C@@H]([NH3+])CO
- O2 (MNXM735438; chebi:15379), O2, charge 0, SMILES O=O
- Fe(III)-[cytochrome b5] (MNXM1090126; rheaG:10439)
- (4R)-hydroxyeicosasphinganine (MNXM97061; chebi:64885), C20H44NO3, charge 1, SMILES CCCCCCCCCCCCCCCC[C@@H](O)[C@@H](O)[C@@H]([NH3+])CO
- H2O (WATER; mnx:WATER), H2O, charge 0, SMILES [H]O[H]

The same reaction in each source database:
- Rhea 33699: C20 sphinganine + 2 Fe(II)-[cytochrome b5] + O2 + 2 H(+) = (4R)-hydroxyeicosasphinganine + 2 Fe(III)-[cytochrome b5] + H2O
